MNXR143732: D-sedoheptulose-7-phosphate phosphate-lyase (cyclizing; demethyl-4-deoxygadusol-forming)

Reaction: (R)-demethyl-4-deoxygadusol + H(+) + phosphate + H2O = D-sedoheptulose 7-phosphate
Mass and charge balanced.
Compounds:
- (R)-demethyl-4-deoxygadusol (MNXM1100551; chebi:132139), C7H9O5, charge -1, SMILES O=C1C[C@@](O)(CO)CC([O-])=C1O
- H(+) (MNXM1; mnx:PROTON), H, charge 1, SMILES [H+]
- phosphate (MNXM9; chebi:43474), HO4P, charge -2, SMILES [H]OP(=O)([O-])[O-]
- H2O (WATER; mnx:WATER), H2O, charge 0, SMILES [H]O[H]
- D-sedoheptulose 7-phosphate (MNXM733314; chebi:57483), C7H13O10P, charge -2, SMILES O=C(CO)[C@@H](O)[C@H](O)[C@H](O)[C@H](O)COP(=O)([O-])[O-]
EC numbers: 4.2.3.154 (demethyl-4-deoxygadusol synthase)

The same reaction in each source database:
- KEGG R11326 (D-sedoheptulose-7-phosphate phosphate-lyase (cyclizing; demethyl-4-deoxygadusol-forming)): Sedoheptulose 7-phosphate <=> Demethyl-4-deoxygadusol + Orthophosphate + H2O
- Rhea 49560: D-sedoheptulose 7-phosphate = (R)-demethyl-4-deoxygadusol + phosphate + H2O + H(+)
